Organism: Coxiella burnetii (strain CbuG_Q212) (Coxiella burnetii (strain Q212))

Sub-pathway: S-adenosyl-L-methionine from L-methionine
Step 1 of 1: S-adenosylmethionine synthase, gene metK (CbuG_2040), UniProt B6J3Q9, EC 2.5.1.6
  L-methionine + ATP + H2O = S-adenosyl-L-methionine + phosphate + diphosphate [RHEA:21080]
  Cofactors: Mg(2+), K(+)
  Location: Cytoplasm
  Function: Catalyzes the formation of S-adenosylmethionine (AdoMet) from methionine and ATP. The overall synthetic reaction is composed of two sequential steps, AdoMet formation and the subsequent tripolyphosphate hydrolysis which occurs prior to release of AdoMet from the enzyme.
  Evidence for the pathway: by sequence model

Pathway: S-adenosyl-L-methionine biosynthesis (amino-acid biosynthesis) in Coxiella burnetii (strain CbuG_Q212) (Coxiella burnetii (strain Q212)).
